Ergothioneine
Salmo salar, Comparative Toxicogenomics Database, MeSH D004880

Effects on cell and tissue processes:
- [Dichlorodiphenyl Dichloroethylene affects xenobiotic metabolic process] which results in decreased abundance of Ergothioneine, in Hepatocytes, Cells, Cultured (PMID 29148584)
